One subsystem of iEC1344_C, a genome-scale metabolic model of Escherichia coli C: 1 reaction and 3 genes.
The model file names no subsystems; reactions are grouped by the subsystem or pathway that their identifiers have in BiGG, VMH, KEGG or MetaCyc, so a group may be only a fragment of its pathway.

reaction | equation | compartment | EC | gene rule | PMID
Flavodoxin reductase (NADPH) | 2 Flavodoxin semi oxidized + NADPH -> 2 Flavodoxin reduced + H+ + NADP+ | cytosol | - | (FldA and Fpr) or (FldB and Fpr) | -

Subsystem: Iron uptake and metabolism